MNXR199890: adenylyl-sulfate reductase

Reaction: adenosine 5'-phosphosulfate + a reduced AprM electron-transfer protein = an oxidized AprM electron-transfer protein + sulfite + AMP
Not balanced or not checked.
Compounds:
- adenosine 5'-phosphosulfate (MNXM1103086; chebi:58243), C10H12N5O10PS, charge -2, SMILES NC1=NC=NC2=C1N=CN2[C@@H]1O[C@H](COP(=O)([O-])OS(=O)(=O)[O-])[C@@H](O)[C@H]1O
- a reduced AprM electron-transfer protein (MNXM1566593; metacycM:Reduced-AprM)
- an oxidized AprM electron-transfer protein (MNXM1566527; metacycM:Oxidized-AprM)
- sulfite (MNXM726339; chebi:17359), O3S, charge -2, SMILES O=S([O-])[O-]
- AMP (MNXM728294; chebi:456215), C10H12N5O7P, charge -2, SMILES NC1=NC=NC2=C1N=CN2[C@@H]1O[C@H](COP(=O)([O-])[O-])[C@@H](O)[C@H]1O
EC numbers: 1.8.99.2 (adenylyl-sulfate reductase)

The same reaction in each source database:
- MetaCyc RXN-23218: sulfite + AMP + an oxidized AprM electron-transfer protein + 2 H+ <=> adenosine 5'-phosphosulfate + a reduced AprM electron-transfer protein
